ABCC9 (Homo sapiens): relations recorded in PathBank
The pairs below are inferred automatically from reactions and complexes. Any citations are for those, not for the pair itself.

ABCC9 catalyses a step that follows the step catalysed by SLC12A1 [PMID 7629105, 8640224, 9023774, 9230439, 9452476, 9831708 and 53 more].
ABCC9 catalyses a step that precedes the step catalysed by SLC12A1 [PMID 7629105, 8640224, 9023774, 9230439, 9355073, 9452476 and 55 more].